UGA4 (SGD:S000002369)
Organism: Saccharomyces cerevisiae S288C
Type: Gene Ontology causal activity model

Annotated activities:
- UGA4 has gamma-aminobutyric acid:proton symporter activity [genetic interaction: PMID 8455553]
- UGA4 acts in putrescine transport [mutant phenotype: PMID 14985124]
- UGA4 acts in gamma-aminobutyric acid transport [genetic interaction: PMID 8455553]
- UGA4 acts causally upstream of or within IRES-dependent translational initiation of linear mRNA (part of cellular response to metal ion; primary input URE2) [mutant phenotype: PMID 41801246]
- UGA4 acts in transmembrane transport [genetic interaction: PMID 8455553]
- UGA4 has putrescine transmembrane transporter activity [mutant phenotype: PMID 14985124]
Other statements:
- UGA4 (located in fungal-type vacuole membrane) [high throughput direct assay: PMID 26928762]